Delta(9)-tetrahydrocannabinol
Type: small molecule
Organism: Homo sapiens
Identifier: CHEBI:66964

Targets:
Delta(9)-tetrahydrocannabinol (small molecule) up-regulates the activity of CNR1 by chemical activation. PMID 29751001
Delta(9)-tetrahydrocannabinol (small molecule) up-regulates the activity of CNR2 by chemical activation. PMID 29751001